The Pore-forming S-layer protein (S-layer) Family (TC 9.B.324)

Transporter Classification Database family. Class 9: Incompletely Characterized Transport Systems; subclass 9.B: Putative transport proteins.

The Pore-forming S-layer protein (S-layer) Family Crystalline bacterial and archaeal cell surface layers (S-layers) represent the outermost cell envelope component in a broad range of bacteria and archaea (Pum and Sleytr 2014). They are monomolecular arrays composed of a single protein or glycoprotein species and represent the simplest proteinaceous biological membranes. They are highly porous protein mesh works with unit cell sizes in the range of 3 to 30 nm, and pore sizes of 2 to 8 nm. S-layers are usually 5 to 20 nm thick in bacteria but up to 70 nmthick in archaea. S-layer proteins are one of the most abundant biopolymers on earth. One of their key features, is the intrinsic capability of isolated native and recombinant S-layer proteins to form self-assembled mono- or double layers in suspension, at solid supports, the air-water interface, planar lipid films, liposomes, nanocapsules, and nanoparticles. Reassembly is entropy-driven as an example of matrix assembly following a multistage pathway in which the process of S-layer protein folding is directly linked with assembly into extended clusters. Basic research on the structure, synthesis, genetics, assembly, and function of S-layer proteins laid the foundation for their application in novel approaches in biotechnology, biomimetics, synthetic biology, and nanotechnology (Pum and Sleytr 2014).